Pathway figure: EP receptors
Paper: Cooperation between Prostaglandin E2 and Epidermal Growth Factor Receptor in Cancer Progression: A Dual Target for Cancer Therapy. Federica Finetti, et al. Cancers (Basel). 2023 Apr;15(8). PMC10136831, F2
Candidate Homo sapiens genes, from OCR of the figure and alias matching: PTGER1, PTGER2, SPAG11B, GNAS, GNAL, PTGER3, GNAO1, GNAI1, GNAI2, GNAI3, GNAT1, GNAT2, GNAT3, GNAZ, PTGER4

Caption: Schematic representation of EP receptors. PGE2 activity is mediated by the interaction with four G-protein-coupled receptors (GPCRs), namely, EP1–EP4 receptors. Each EP receptor possesses a distinct signaling pathway.
